Organism: Homo sapiens
Source: Surfaceome, subclasses

Members (14):
1. FCAMR, FCER1A, FCGR1A, FCGR1BP, FCGR2A, FCGR2B, FCGR2C, FCGR3A, FCGR3B, FCGRT, FCRL1, FCRL2, FCRL3, FCRL6

Category: FcR;IG